# Xylometazoline hydrochloride (USP)
KEGG drug D00757
Also called: Neo-Synephrine II (TN)

Properties:
- Formula: C16H24N2. HCl
- Exact mass: 280.1706
- Mol weight: 280.83

Efficacy:
- Vasoconstrictor, alpha-Adrenergic receptor agonist

Targets:
- ADRA1
- ADRA2

Pathways of the targets:
- Neuroactive ligand-receptor interaction (hsa04080)
- Vascular smooth muscle contraction (hsa04270)

Classification:
- Anatomical Therapeutic Chemical (ATC) classification > R RESPIRATORY SYSTEM > R01 NASAL PREPARATIONS > R01A DECONGESTANTS AND OTHER NASAL PREPARATIONS FOR TOPICAL USE > R01AA Sympathomimetics, plain > R01AA07 Xylometazoline
- Anatomical Therapeutic Chemical (ATC) classification > R RESPIRATORY SYSTEM > R01 NASAL PREPARATIONS > R01A DECONGESTANTS AND OTHER NASAL PREPARATIONS FOR TOPICAL USE > R01AB Sympathomimetics, combinations excl. corticosteroids > R01AB06 Xylometazoline
- Anatomical Therapeutic Chemical (ATC) classification > S SENSORY ORGANS > S01 OPHTHALMOLOGICALS > S01G DECONGESTANTS AND ANTIALLERGICS > S01GA Sympathomimetics used as decongestants > S01GA03 Xylometazoline
- Target-based classification of drugs > G Protein-coupled receptors > Rhodopsin family > Adrenaline > ADRA1
- Target-based classification of drugs > G Protein-coupled receptors > Rhodopsin family > Adrenaline > ADRA2
- Rx-to-OTC switch list in the USA [br08315.html]

Comment:
- Imidazoline derivative
- ATC code: R01AA07 R01AB06 S01GA03
- Chemical structure group: DG01031

Cross-references:
- CAS: 1218-35-5
- PubChem: 7847822
- LigandBox: D00757
- NIKKAJI: J349.691K
